a beta-D-GlcNAc-(1->3)-beta-D-Man-(1->4)-beta-D-Glc-(1<->1)-ceramide + UDP-N-acetyl-alpha-D-galactosamine = a beta-D-GalNAc-(1->4)-beta-D-GlcNAc-(1->3)-beta-D-Man-(1->4)-beta-D-Glc-(1<->1)-Cer + UDP + H(+)
Rhea reaction RHEA:86247

Left side:
- a beta-D-GlcNAc-(1->3)-beta-D-Man-(1->4)-beta-D-Glc-(1<->1)-ceramide [GlcNAcbeta1-3Manbeta1-4Glc-ceramide]: CHEBI:235335; formula C24H40N2O18R2, charge 0; SMILES *C(=O)N[C@@H](CO[C@@H]1O[C@H](CO)[C@@H](O[C@@H]2O[C@H](CO)[C@@H](O)[C@H](O[C@@H]3O[C@H](CO)[C@@H](O)[C@H](O)[C@H]3NC(C)=O)[C@@H]2O)[C@H](O)[C@H]1O)[C@@H](*)O
- UDP-N-acetyl-alpha-D-galactosamine [UDP-N-acetyl-α-D-galactosamine(2−)]: CHEBI:67138; formula C17H25N3O17P2, charge -2; SMILES CC(=O)N[C@H]1[C@@H](OP(=O)([O-])OP(=O)([O-])OC[C@H]2O[C@@H](n3ccc(=O)[nH]c3=O)[C@H](O)[C@@H]2O)O[C@H](CO)[C@H](O)[C@@H]1O
Right side:
- a beta-D-GalNAc-(1->4)-beta-D-GlcNAc-(1->3)-beta-D-Man-(1->4)-beta-D-Glc-(1<->1)-Cer [β-D-GalNAc-(1→4)-β-D-GlcNAc-(1→3)-β-D-Man-(1→4)-β-D-Glc-(1↔1)-Cer]: CHEBI:235469; formula C32H53N3O23R2, charge 0; SMILES *C(=O)N[C@@H](CO[C@@H]1O[C@H](CO)[C@@H](O[C@@H]2O[C@H](CO)[C@@H](O)[C@H](O[C@@H]3O[C@H](CO)[C@@H](O[C@@H]4O[C@H](CO)[C@H](O)[C@H](O)[C@H]4NC(C)=O)[C@H](O)[C@H]3NC(C)=O)[C@@H]2O)[C@H](O)[C@H]1O)[C@@H](*)O
- UDP [UDP(3−)]: CHEBI:58223; formula C9H11N2O12P2, charge -3; SMILES O=c1ccn([C@@H]2O[C@H](COP(=O)([O-])OP(=O)([O-])[O-])[C@@H](O)[C@H]2O)c(=O)[nH]1
- H(+) [hydron]: CHEBI:15378; formula H, charge 1; SMILES [H+]
Reaction SMILES (left to right): *C(=O)N[C@@H](CO[C@@H]1O[C@H](CO)[C@@H](O[C@@H]2O[C@H](CO)[C@@H](O)[C@H](O[C@@H]3O[C@H](CO)[C@@H](O)[C@H](O)[C@H]3NC(C)=O)[C@@H]2O)[C@H](O)[C@H]1O)[C@@H](*)O.CC(=O)N[C@H]1[C@@H](OP(=O)([O-])OP(=O)([O-])OC[C@H]2O[C@@H](N3C=CC(=O)NC3=O)[C@H](O)[C@@H]2O)O[C@H](CO)[C@H](O)[C@@H]1O>>*C(=O)N[C@@H](CO[C@@H]1O[C@H](CO)[C@@H](O[C@@H]2O[C@H](CO)[C@@H](O)[C@H](O[C@@H]3O[C@H](CO)[C@@H](O[C@@H]4O[C@H](CO)[C@H](O)[C@H](O)[C@H]4NC(C)=O)[C@H](O)[C@H]3NC(C)=O)[C@@H]2O)[C@H](O)[C@H]1O)[C@@H](*)O.O=C1C=CN([C@@H]2O[C@H](COP(=O)([O-])OP(=O)([O-])[O-])[C@@H](O)[C@H]2O)C(=O)N1.[H+]
Status: approved, chemically balanced.
Gene Ontology function: GO:0033842 N-acetyl-beta-glucosaminyl-derivative 4-beta-N-acetylgalactosaminyltransferase activity
Specific form of: an N-acetyl-beta-D-glucosaminyl derivative + UDP-N-acetyl-alpha-D-galactosamine = an N-acetyl-beta-D-galactosaminyl-(1->4)-N-acetyl-beta-D-glucosaminyl derivative + UDP + H(+) (RHEA:20493)

Enzymes curated in Swiss-Prot (2 proteins, 1 organisms):
- Drosophila melanogaster (Fruit fly): beta4GalNAcTA, Beta1,4-N-acetylgalactosaminyltransferase A (Q7KN92; physiological direction left-to-right; experimental; PMID:17498683); beta4GalNAcTB, Beta1,4-N-acetylgalactosaminyltransferase B (Q9VAQ8; physiological direction left-to-right; by similarity)

Literature: PMID:12167666, PMID:17498683
